An enzyme

Reaction:
* Strict requirement for Asp at the P1 position. It has a preferred cleavage sequence of Tyr-Val-Ala-Asp! but also cleaves at Asp-Glu-Val-Asp!

This enzyme is caspase-4.
EC 3.4.22.57
Class: Hydrolases > Acting on peptide bonds (peptidases) > Cysteine endopeptidases
Also called: ICErelII; ICErel-II; Ich-2; transcript X; TX; TX protease; caspase 4; CASP-4

Comment:
* This enzyme is part of the family of inflammatory caspases, which also includes caspase-1 (EC 3.4.22.36) and caspase-5 (EC 3.4.22.58) in humans and caspase-11 (EC 3.4.22.64), caspase-12, caspase-13 and caspase-14 in mice. Contains a caspase-recruitment domain (CARD) in its N-terminal prodomain, which plays a role in procaspase activation [3,5,6]. The enzyme is able to cleave itself and the p30 caspase-1 precursor, but, unlike caspase-1, it is very inefficient at generating mature interleukin-1beta (IL-1beta) from pro-IL-1beta [1,4]. Both this enzyme and caspase-5 can cleave pro-caspase-3 to release the small subunit (p12) but not the large subunit (p17) [3]. The caspase-1 inhibitor Ac-Tyr-Val-Ala-Asp-CHO can also inhibit this enzyme, but more slowly [4]. Belongs in peptidase family C14.

Orthologs:
* caspase 4 (CASP4, CASP11, K04394): human CASP4

History:
* EC 3.4.22.57 created 2007

References:
* Faucheu C et al. A novel human protease similar to the interleukin-1 beta converting enzyme induces apoptosis in transfected cells. EMBO J 14:1914-22 (1995) PMID:7743998
* Kamens J et al. Identification and characterization of ICH-2, a novel member of the interleukin-1 beta-converting enzyme family of cysteine proteases. J Biol Chem 270:15250-6 (1995) PMID:7797510
* Kamada S et al. Caspase-4 and caspase-5, members of the ICE/CED-3 family of cysteine proteases, are CrmA-inhibitable proteases. Cell Death Differ 4:473-8 (1997) PMID:16465268
* Fassy F et al. Enzymatic activity of two caspases related to interleukin-1beta-converting enzyme. Eur J Biochem 253:76-83 (1998) PMID:9578463
* Martinon F and Tschopp J. Inflammatory caspases: linking an intracellular innate immune system to autoinflammatory diseases. Cell 117:561-74 (2004) PMID:15163405
* Chang HY and Yang X. Proteases for cell suicide: functions and regulation of caspases. Microbiol Mol Biol Rev 64:821-46 (2000) PMID:11104820
